# STE20
Organism: Homo sapiens
Source: UniProt family, subfamily

Members (29):
- MAP3K19, MAP4K1, MAP4K2, MAP4K3, MAP4K4, MAP4K5, MINK1, NRK, OXSR1, PAK1, PAK2, PAK3, PAK4, PAK5, PAK6, SLK, STK10, STK24, STK25, STK26, STK3, STK39, STK4, STRADA, STRADB, TAOK1, TAOK2, TAOK3, TNIK